Pathway figure: Schematic model depicting the effect of melatonin on endometrial receptivity and embryo implantation in obese animals
Paper: Melatonin improves endometrial receptivity and embryo implantation via MT2/PI3K/LIF signaling pathway in sows. Xue Qin, et al. J Anim Sci Biotechnol. 2025;16(NA). PMC11699789, F8
Possible Homo sapiens genes, matched automatically to the figure's text: MT1A, MT1B, MT1E, MT1F, MT1G, MT1H, MT1JP, MT1M, MT1L, MT1X, MTNR1A, ALG1, MT1IP, AKT1, AKT2, AKT3, LIF, MT2A, MTNR1B, TMPRSS6, STAT3, SCN1A, NACC1

Caption: Schematic model depicting the effect of melatonin on endometrial receptivity and embryo implantation in obese animals. In both the in vitro model of PA-induced lipid formation in PEECs and the in vivo model of obese sow and HFD mice, inhibition of the PI3K/AKT/LIF/STAT3 signaling pathway was observed in uterine tissue, along with reduced endometrial receptivity and number of embryo implantation. The data demonstrate the benefits of melatonin treatment in obese animals, and the MT2/PI3K/AKT/LIF/STAT3 axis in implicated in the melatonin-mediated increase in endometrial receptivity and embryo implantation rate
